Protein: FBXL2 (F-box and leucine rich repeat protein 2)
Organism: Homo sapiens
Source: PhosphoSitePlus regulatory sites
Protein type: UBIQUITIN LIGASE; Ubiquitin ligase
UniProt: Q9UKC9

Modified sites with a known effect (2):
- K201 ubiquitylation: QLEDEALkHIQNYCH | function: protein degradation | PMID 23542741
- T404 phosphorylation: HAYFAPVtPPTAVAG | function: molecular association, regulation; ubiquitination | protein binding: FBXO3 (induced) | note: ApaG domain alone is necessary, but not sufficient for binding and degradation of FBxl2; induces ubiquitination of FBXL2-K201; T404 FBLX2 phosphorylated peptide does not bind FBxo3 ApaG domain in vitro | PMID 23542741; 27010866
